Reaction class: C1b-C2b:*-*:C1c+C2b-C2b+C2b; C1c-C2b:C2b-*:C1b+O2a-C2b+O2a; C2b-C2b:C1c+*-*+O2a:C2b-C2b; O2a-O2a:O1a+*-*+C2b:C1c-C2b
KEGG reaction class RC02450 (atom-type changes at the reaction centre, the different atoms and the matched atoms)

## Substrate-product pairs
- 13(S)-HPOT / Etherolenic acid

## Reactions
- 13(S)-HPOT <=> Etherolenic acid + H2O (R07871)
